Pathway figure: ENO3 Inhibits Growth and Metastasis of Hepatocellular Carcinoma via Wnt/Beta-Catenin Signaling Pathway
Paper: ENO3 Inhibits Growth and Metastasis of Hepatocellular Carcinoma via Wnt/β-Catenin Signaling Pathway. Honglei Cui, et al. Front Cell Dev Biol. 2021;9:797102. PMC8733707, F7
Candidate Homo sapiens genes, from OCR of the figure and alias matching: CTNNB1, GSK3B, ENO3, MMP2, MMP7, MMP9, CCND1

Caption: Schematic diagram. The schematic illustration displays that ENO3 down-regulates p-GSK-3β, triggering the β-catenin cumulation in the nucleus and afterward stimulating the EMT and Wnt targeted genes, which facilitates the tumorigenesis and metastasis.
